Caption: Mitochondrial dysfunction hypothesis of PD pathogenesis. Inhibition of mitochondrial complex I provokes the disruption of mtETC with consequent ROS and RNS production. Then, these reactive species damage several cellular components such as lipids, proteins, and DNA, causing the entry of Bax from the cytosol into the OMM. Once in the OMM, Bax provokes the release of cytochrome c into the cytosol, leading to the activation of the caspase signaling pathway and finally cell death via apoptosis. Arrow: activation or induction of the subsequent process
Paper: Mitochondrial Quality Control via Mitochondrial Unfolded Protein Response (mtUPR) in Ageing and Neurodegenerative Diseases. Paula Cilleros-Holgado, et al. Biomolecules. 2023 Dec;13(12). PMC10741690, F6
Pathway figure: Mitochondrial dysfunction hypothesis of PD pathogenesis
